propanoyl CoA degradation I
Source: HumanCyc, through Pathway Commons. Organism: Homo sapiens.
Genes (4): MCEE, MMUT, PCCA, PCCB
Small molecules (5): (R)-methylmalonyl-CoA(5-); (S)-methylmalonyl-CoA(5-); hydrogencarbonate; propionyl-CoA(4-); succinyl-CoA(5-)
The pairs below are inferred automatically from reactions and complexes. Any citations are for those, not for the pair itself.

Binary relations derived from the pathway's reactions:
MCEE catalyses a step that precedes the step catalysed by MMUT [PMID 1346616, 1670635, 1970180, 1977311, 2567699, 7909321 and 13 more].
Each of PCCA, PCCB catalyses a step that precedes the step catalysed by MCEE [PMID 3460076, 6765947, 8188292, 8434582, 11481338, 13752080 and 2 more].
Each of hydrogencarbonate, propionyl-CoA(4-) is consumed under control of PCCA, PCCB [PMID 3460076, 8188292, 8434582].
(R)-methylmalonyl-CoA(5-) is consumed under control of MMUT [PMID 1346616, 8990001].
(S)-methylmalonyl-CoA(5-) is consumed under control of MCEE [PMID 11481338].
Each of hydrogencarbonate, propionyl-CoA(4-) is used to produce (S)-methylmalonyl-CoA(5-) [PMID 3460076, 8188292].
(R)-methylmalonyl-CoA(5-) is used to produce succinyl-CoA(5-) [PMID 8990001].
(S)-methylmalonyl-CoA(5-) is used to produce (R)-methylmalonyl-CoA(5-) [PMID 11481338].
MCEE controls production of (R)-methylmalonyl-CoA(5-) [PMID 11481338].
MMUT controls production of succinyl-CoA(5-) [PMID 1346616, 2567699, 8990001, 12438653, 15523652, 16281286 and 3 more].
Each of PCCA, PCCB controls production of (S)-methylmalonyl-CoA(5-) [PMID 3460076, 8188292, 8434582].
hydrogencarbonate reacts with propionyl-CoA(4-) [PMID 3460076, 8188292].
Found in complexes with one another: PCCA, PCCB [PMID 6765947, 14681455, 20725044, 29033250].